Pathway figure: Illustration of the algorithm for a particular miRNA-pathway pair
Paper: Integrative analysis reveals disrupted pathways regulated by microRNAs in cancer. Gary Wilk, et al. Nucleic Acids Res. 2018 Feb 16;46(3):1089-1101. PMC5814839, F2

Caption: Illustration of the algorithm for a particular miRNA-pathway pair. (A) Gene expression data is first subsetted by the genes in a pathway and summarized by Isomap to produce the PAS, a one-dimensional (1D) summary of pathway expression in all samples. (B) PAS and miRNA expression are subsetted by phenotype, and miRNA-pathway correlations are computed for tumor and normal tissue. The difference between correlations gives Δρ. (C) To assess Δρ significance, the Δρ null distribution is estimated by random permutation of the class labels.
